Xenobiotic degradation in Klebsiella oxytoca

Class: Xenobiotic degradation

Member: 3-hydroxybenzoate 6-hydroxylase, gene mhbM, UniProt Q5EXK1, EC 1.14.13.24
  3-hydroxybenzoate + NADH + O2 + H(+) => 2,5-dihydroxybenzoate + NAD(+) + H2O [RHEA:22692] PMID:7729672
  Cofactors: FAD
  Regulation: Inhibited by copper, mercury and iron ions.
  Function: Catalyzes the NAD- or NADP-dependent conversion of 3-hydroxybenzoate to gentisate (2,5-dihydroxybenzoate) (PubMed:7729672). NAD and NADP function equally well (PubMed:7729672).
  Evidence for the pathway: by similarity
